microRNA: mmu-miR-337-5p
Species: Mus musculus
Database: miRTarBase
Content: experimentally tested microRNA to target interactions; genes are those of the organism named

Weak evidence from HITS-CLIP, PMID 21258322 (2):
Gad2, Spef1
